1,4-dihydroxy-2-naphthoate biosynthesis in Arabidopsis thaliana (Mouse-ear cress)

Class: Quinol/quinone metabolism

Sub-pathway: 1,4-dihydroxy-2-naphthoate from chorismate
Step 7 of 7: 1,4-dihydroxy-2-naphthoyl-CoA thioesterase 1, gene DHNAT1 (At1g48320), UniProt Q9SX65, EC 3.1.2.-
  Location: Peroxisome
  Function: Catalyzes the hydrolysis of the thioester bond of 1,4-dihydroxy-2-naphthoyl-CoA (DHNA-CoA) in peroxisomes, a necessary step to form the naphthoquinone ring of phylloquinone (vitamin K(1)). Is not active on benzoyl-CoA, phenylacetyl-CoA, succinyl-CoA and palmitoyl-CoA thioesters.
  Evidence for the pathway: curator inference (PMID:22372525)
Step 7 of 7: 1,4-dihydroxy-2-naphthoyl-CoA thioesterase 2, gene DHNAT2 (At5g48950), UniProt Q9FI76, EC 3.1.2.-
  Location: Peroxisome
  Function: Catalyzes the hydrolysis of the thioester bond of 1,4-dihydroxy-2-naphthoyl-CoA (DHNA-CoA) in peroxisomes, a necessary step to form the naphthoquinone ring of phylloquinone (vitamin K(1)). Displayed also slight thioesterase activity towards benzoyl-CoA. Is not active on phenylacetyl-CoA, succinyl-CoA and palmitoyl-CoA thioesters.
  Evidence for the pathway: curator inference (PMID:22372525)
